Organism: Streptomyces griseus

Member: Phytoene synthase, gene crtB, UniProt P54977, EC 2.5.1.-
  Cofactors: ATP, Mn(2+), Mg(2+)
  Function: Involved in the biosynthesis of carotenoids. Catalyzes the condensation of two molecules of geranylgeranyl diphosphate (GGPP) to give prephytoene diphosphate (PPPP) and the subsequent rearrangement of the cyclopropylcarbinyl intermediate to yield phytoene (By similarity).

Pathway: phytoene biosynthesis (carotenoid biosynthesis) in Streptomyces griseus.
